Pathway: UMP biosynthesis via salvage pathway
Organism: Borrelia duttonii (strain Ly)

Class: Pyrimidine metabolism

Sub-pathway: UMP from uridine
Step 1 of 1: Uridine kinase, gene udk (BDU_21), UniProt B5RLM3, EC 2.7.1.48
  uridine + ATP = UMP + ADP + H(+) [RHEA:16825]
  cytidine + ATP = CMP + ADP + H(+) [RHEA:24674]
  Location: Cytoplasm
  Evidence for the pathway: by sequence model
